Possible Homo sapiens genes, matched automatically to the figure's text: EGFR, NRG1, HGF, PROS1, TULP1, EGF, MERTK, SRC, SOX2, ZEB1, STAT3, STAT6, MTOR

Caption: Effects of the Mer receptor tyrosine kinase (MERTK)-mediated signaling pathway in epidermal growth factor tyrosine kinase inhibitors (EGFR-TKI) resistance. For EGFR-TKI resistance without the acquired T790M mutation in EGFR, the downstream signaling pathways of EGFR are still blocked by EGFR-TKIs. Alternative RTK-mediated signaling pathways (bypass) contribute to the survival of the EGFR-TKI-resistant cancer cells. Through binding to their ligands, MERTK-induced signaling pathways may crosstalk with other RTK-mediated signaling pathways that promote cell survival.
Paper: MERTK Inhibition: Potential as a Treatment Strategy in EGFR Tyrosine Kinase Inhibitor-Resistant Non-Small Cell Lung Cancer. Chao-Ju Chen, et al. Pharmaceuticals (Basel). 2021 Feb;14(2):130. PMC7915726, Figure 1
Pathway figure: The Mer receptor tyrosine kinase (MERTK)-mediated signaling pathway in epidermal growth factor tyrosine kinase inhibitors (EGFR-TKI) resistance
